Organism: Cereibacter sphaeroides (strain KD131 / KCTC 12085) (Rhodobacter sphaeroides)

Sub-pathway: D-alanine from L-alanine
Step 1 of 1: Alanine racemase, gene alr (RSKD131_0775), UniProt B9KQC8, EC 5.1.1.1
  L-alanine = D-alanine [RHEA:20249]
  Cofactors: pyridoxal 5'-phosphate
  Evidence for the pathway: by sequence model

Pathway: D-alanine biosynthesis (amino-acid biosynthesis) in Cereibacter sphaeroides (strain KD131 / KCTC 12085) (Rhodobacter sphaeroides).
